EC 3.4.21.7: plasmin

Reaction catalysed:
- Preferential cleavage: Lys-|-Xaa > Arg-|-Xaa, higher selectivity than trypsin. Converts fibrin into soluble products
Other names: fibrinase; fibrinolysin
Comments:
- Formed from plasminogen by proteolysis which results in multiple forms of the active plasmin.
- Belongs to peptidase family S1.
- Formerly EC 3.4.4.14.
Class: Hydrolases (EC 3.-.-.-) > Acting on peptide bonds (peptidases) (EC 3.4.-.-) > Serine endopeptidases (EC 3.4.21.-)

Swiss-Prot proteins (15 in 15 organisms):
- Bos taurus (Bovine): PLG (P06868)
- Canis lupus familiaris (Dog) (Canis familiaris): PLG (P80009)
- Capra hircus (Goat): PLG (Q7M323)
- Equus caballus (Horse): PLG (P80010)
- Erinaceus europaeus (Western European hedgehog): PLG (Q29485)
- Homo sapiens (Human): PLG (P00747)
- Macaca mulatta (Rhesus macaque): PLG (P12545)
- Mus musculus (Mouse): Plg (P20918)
- Notamacropus eugenii (Tammar wallaby) (Macropus eugenii): PLG (O18783)
- Ovis aries (Sheep): PLG (P81286)
- Petromyzon marinus (Sea lamprey): P33574
- Pongo abelii (Sumatran orangutan) (Pongo pygmaeus abelii): PLG (Q5R8X6)
- Rattus norvegicus (Rat): Plg (Q01177)
- Struthio camelus (Common ostrich): PLG (P83169)
- Sus scrofa (Pig): PLG (P06867)
